# Smpd4, sphingomyelin phosphodiesterase 4 (Mus musculus)

Lipid-related gene in the LIPID MAPS Proteome Database (LMP006370). Gene ID 77626. UniProt Q6ZPR5.

Synonyms: 4122402O22Rik; mKIAA1418
Alternate names: sphingomyelin phosphodiesterase 4; nSMase3; nSMase-3; neutral sphingomyelinase 3; neutral sphingomyelinase III; neutral membrane (neutral sphingomyelinase-3)
Map Location: 16 16 B1
EC Number: 3.1.4.12
Catalytic Activity: Sphingomyelin + H(2)O = N-acylsphingosine + phosphocholine.
Cofactor: Name=Mg(2+); Xref=ChEBI:CHEBI:18420; Evidence={ECO:0000250};
Enzyme Regulation: Activated by phosphatidylserine and tumor necrosis factor (TNF). Inhibited by scyphostatin (By similarity). {ECO:0000250}.
Function: Catalyzes the hydrolysis of membrane sphingomyelin to form phosphorylcholine and ceramide. {ECO:0000250}.
Subcellular Location: Endoplasmic reticulum membrane; Single-pass membrane protein. Golgi apparatus membrane {ECO:0000250}; Single- pass membrane protein {ECO:0000250}.
KEGG pathways: Metabolic pathways; Sphingolipid metabolism
BioCyc pathways: sphingomyelin metabolism
Reactome pathways: Glycosphingolipid metabolism
GO function: metal ion binding (IEA); sphingomyelin phosphodiesterase activity (IEA); sphingomyelin phosphodiesterase D activity (ISS)
GO process: cellular response to tumor necrosis factor (IEA); ceramide biosynthetic process (IEA); glycerophospholipid catabolic process (IEA); sphingomyelin catabolic process (ISS)
GO component: endoplasmic reticulum (ISS); Golgi apparatus (ISS); integral component of membrane (IEA); trans-Golgi network (ISS)
Domains: Sphingomyelin phosphodiesterase 4